MNXR185288: galactosylceramide sulfotransferase

Reaction: adenosine 3',5'-bisphosphate + galactosylceramide-sulfate = 3'-phosphoadenylyl sulfate + A-GALACTOSYLCERAMIDE
Not balanced or not checked.
Compounds:
- adenosine 3',5'-bisphosphate (MNXM1103458; chebi:58343), C10H11N5O10P2, charge -4, SMILES NC1=NC=NC2=C1N=CN2[C@@H]1O[C@H](COP(=O)([O-])[O-])[C@@H](OP(=O)([O-])[O-])[C@H]1O
- galactosylceramide-sulfate (MNXM1368330; seedM:cpd37109), C25H45NO11S*, charge -1, SMILES [*]C(=O)N[C@@H](CO[C@@H]1O[C@H](CO)[C@H](O)[C@H](OS(=O)(=O)[O-])[C@H]1O)[C@H](O)/C=C/CCCCCCCCCCCCC
- 3'-phosphoadenylyl sulfate (MNXM1104555; chebi:58339), C10H11N5O13P2S, charge -4, SMILES NC1=NC=NC2=C1N=CN2[C@@H]1O[C@H](COP(=O)([O-])OS(=O)(=O)[O-])[C@@H](OP(=O)([O-])[O-])[C@H]1O
- A-GALACTOSYLCERAMIDE (MNXM728862; seedM:cpd22221), C25H46NO8*, charge 0, SMILES [*]C(=O)N[C@@H](CO[C@@H]1O[C@H](CO)[C@H](O)[C@H](O)[C@H]1O)[C@H](O)/C=C/CCCCCCCCCCCCC
EC numbers: 2.8.2.11 (galactosylceramide sulfotransferase)

The same reaction in each source database:
- ModelSEED rxn43650: 3-phosphoadenylylsulfate + A-GALACTOSYLCERAMIDE = Adenosine 3-5-bisphosphate + H+ + galactosylceramide-sulfate
